Epoprostenol
Bos taurus, Comparative Toxicogenomics Database, MeSH D011464

Interactions in context:
- Selenium deficiency promotes the reaction [TNF protein results in increased abundance of Epoprostenol] (PMID 11165876)
- TNF protein results in increased abundance of Epoprostenol (PMID 11165876)
